A drug

[Properties]
  Formula: C21H25N5O4. 2HCl. H2O
  Exact mass: 501.1546
  Mol weight: 502.39

[Efficacy]
  Antineoplastic, Topoisomerase II inhibitor

[Targets]
  TOP2

[Class]
  Antineoplastic
  DG01727  Anthraquinone antineoplastic

This drug is Teloxantrone hydrochloride (USAN).
KEGG drug D06059

[Classification]
  Drug groups > Antineoplastic > DG01727  Anthraquinone antineoplastic
  Target-based classification of drugs > Enzymes > Isomerases (EC5) > DNA topoisomerase > TOP2

[Comment]
  anthraquinone derivative - anthrapyrazole

[Cross-references]
  CAS: 132937-88-3
  PubChem: 47207717
  LigandBox: D06059
